DNAJC7
Organism: Homo sapiens
Identifier: Q99615
Protein name: DnaJ homolog subfamily C member 7

Regulation collected from pathway and interaction resources:
1. MAP3K3 (Mitogen-activated protein kinase kinase kinase 3) acts on DNAJC7 [PhosphoPoint, SPIKE; PMID 14743216, 17145710]
2. Binding partners, no direction known: ATG2A [SPIKE; PMID 20562859]; BAG2 [HINT, IntAct, Lit-BM-17; PMID 26496610, 33961781, 35271311, 25036637]; BAG4 [HINT, IntAct, Lit-BM-17; PMID 35271311, 25036637]; HUS1 [HPRD, SPIKE; PMID 11573955, 16189514]; MKNK1 [SPIKE; PMID 20936779]; RAD1 [HPRD, SPIKE; PMID 11573955, 16189514]; RAD9A [HPRD, SPIKE; PMID 11573955, 16189514]; SMAD2 [HPRD, SPIKE; PMID 15231748]; SMAD9 [HPRD, SPIKE; PMID 15231748, 16189514]; UBE4B [HPRD, SPIKE; PMID 15189447]

Intercellular roles and location: intracellular